CD55: pathway-derived functional interactions
Reactome functional interaction network. Organism: Homo sapiens.

CD55 is acted on by [expression control] CREB1, GATA3.
CD55 is functionally linked, without direction, to [same complex, shared input] ACTR10, ACTR1A, ADGRE5, ANK1, ANK2, ANK3, ARCN1, ARF4, ARFGAP1, ARFGAP2, ARFGAP3, BET1, BET1L, C2, C3, C4A, C4B, CAPZA1, CAPZA2, CAPZA3, CAPZB, CFB, COG1, COG2, COG3, COG4, COG5, COG6, COG7, COG8, COPA, COPB1, COPB2, COPE, COPG1, COPG2, COPZ1, COPZ2, DCTN1, DCTN2, DCTN3, DCTN4, DCTN5, DCTN6, DYNC1H1, DYNC1I1, DYNC1I2, DYNC1LI1, DYNC1LI2, DYNLL1, DYNLL2, GBF1, GOLGA2, GOLGB1, GORASP1, GOSR1, GOSR2, RAB1B, SPTA1, SPTAN1, SPTB, SPTBN1, SPTBN2, SPTBN4, SPTBN5, STX5, TMED10, TMED2, TMED3, TMED7, TMED9, TMEM115, USO1, YKT6.